A diagram of ethylene signal transduction pathway in rice
Diverse Roles of Ethylene in Regulating Agronomic Traits in Rice. Cui-Cui Yin, et al. Front Plant Sci. 2017;8:1676. PMC5622985, F1

A diagram of ethylene signal transduction pathway in rice. In the dark, rice etiolated seedlings have “double response” with ethylene treatment. Ethylene promotes coleoptile elongation but inhibits root growth in rice. A linear ethylene signaling pathway has been found in rice etiolated seedlings which is similar to that in Arabidopsis. Rice has homologs of Arabidopsis ethylene signaling pathway, such as ethylene receptors, OsCTRs, MHZ7/OsEIN2, and MHZ6/OsEIL1 and OsEIL2. In contrast to that in Arabidopsis, the AtEIN3/EIL1 homologs OsEIL1 and OsEIL2 have divergent functions in rice coleoptile and root growth. (A) Ethylene promotes coleoptile/mesocotyl elongation through OsEIL2 which inhibits GY1/EG1-mediated jasmonate (JA) biosynthesis. JA pathway acts downstream of ethylene signaling pathway to inhibit cell elongation. On the other hand, MHZ5/CRTISO and MHZ4/ABA4-mediated ABA pathway acts upstream of ethylene signaling pathway to inhibit transcription of MHZ7/OsEIN2 and inhibit coleoptile elongation. (B) Ethylene regulates root growth through MHZ6/OsEIL1 function. In Arabidopsis, AtEIN3 and AtEIL1 have functional redundancy in root inhibition. Moreover, ethylene inhibits root growth partially through MHZ5/CRTISO and MHZ4/ABA4-mediated ABA pathway. Arrows and T-bars indicate direct or indirect activation and inhibition, respectively. Dotted lines indicate several steps involved that are not shown in the diagram.
